NUMA1 (nuclear mitotic apparatus protein 1)
Homo sapiens, PhosphoSitePlus regulatory sites

Protein type: Cell cycle regulation; Motility/polarity/chemotaxis
UniProt: Q14980

Modified sites with a known effect (13):
- K1766 sumoylation: ISQRLPPkVESLESL | process: cell cycle regulation; cytoskeletal reorganization | note: maintenance of mitotic spindle in mitosis | PMID 24309115
- Y1774 phosphorylation: VESLESLyFTPIPAR | function: intracellular localization | process: cell cycle regulation; cytoskeletal reorganization | note: spindle orientation | PMID 22252550
- T1804 phosphorylation: FLDSGRKtRSARRRT | function: intracellular localization | process: cell growth, induced; apoptosis, inhibited | note: cell proliferation increased | PMID 23097092
- T1811 phosphorylation: TRSARRRtTQIINIT | process: cell growth, induced; apoptosis, inhibited | note: cell proliferation increased | PMID 23097092
- T1812 phosphorylation: RSARRRTtQIINITM | process: cell growth, induced; apoptosis, inhibited | note: cell proliferation increased | PMID 23097092
- S1883 phosphorylation: YRPTTRSsARRSQAG | process: cell growth, induced; apoptosis, inhibited | note: cell proliferation increased | PMID 23097092
- S1887 phosphorylation: TRSSARRsQAGVSSG | process: cell growth, induced; apoptosis, inhibited | note: cell proliferation increased | PMID 23097092
- S1969 phosphorylation: QETLRRAsMQPIQIA | function: intracellular localization | process: cell cycle regulation | note: promotes correct spindle orientation | PMID 26832443
- S1991 phosphorylation: RQQRKRVsLEPHQGP | process: cell growth, induced; apoptosis, inhibited | note: cell proliferation increased | PMID 23097092
- S2047 phosphorylation: KQADRRQsMAFSILN | function: intracellular localization | process: cell growth, induced; apoptosis, inhibited | note: cell proliferation increased | PMID 23097092
- T2055 phosphorylation: MAFSILNtPKKLGNS | process: cytoskeletal reorganization | note: cortical NuMA/dynein localization, proper metaphase spindle positioning | PMID 23921553
- T2084 phosphorylation: SPNTRSGtRRSPRIA | process: cell growth, induced; apoptosis, inhibited | note: cell proliferation increased | PMID 23097092
- S2087 phosphorylation: TRSGTRRsPRIATTT | process: cell growth, induced; apoptosis, inhibited | note: cell proliferation increased | PMID 23097092
